CDK8 (Homo sapiens): relations recorded in PhosphoSitePlus

CDK8 changes the state of NOTCH1 [PMID 15546612, 25344755, 27335110, 27806347, 31605148].
CDK8 controls phosphorylation of CCNH [PMID 10993082]; E2F1 [PMID 18669648, 19690332, 20616879, 22424773, 22496350, 22617229 and 10 more]; H3C1 [PMID 6281254, 10856237, 10911985, 10949293, 11314006, 11784863 and 165 more]; H3C10 [PMID 6281254, 10856237, 10911985, 10949293, 11314006, 11784863 and 165 more]; H3C11 [PMID 6281254, 10856237, 10911985, 10949293, 11314006, 11784863 and 165 more]; H3C12 [PMID 6281254, 10856237, 10911985, 10949293, 11314006, 11784863 and 165 more]; H3C2 [PMID 6281254, 10856237, 10911985, 10949293, 11314006, 11784863 and 165 more]; H3C3 [PMID 6281254, 10856237, 10911985, 10949293, 11314006, 11784863 and 165 more]; H3C4 [PMID 6281254, 10856237, 10911985, 10949293, 11314006, 11784863 and 165 more]; H3C6 [PMID 6281254, 10856237, 10911985, 10949293, 11314006, 11784863 and 165 more]; H3C7 [PMID 6281254, 10856237, 10911985, 10949293, 11314006, 11784863 and 165 more]; H3C8 [PMID 6281254, 10856237, 10911985, 10949293, 11314006, 11784863 and 165 more]; NOTCH1 [PMID 25344755, 27335110, 27806347, 31605148]; SMAD1 [PMID 9335504, 17289590, 19914168, 27014871]; SMAD3 [PMID 9380693, 10197981, 15241418, 15520018, 16156666, 18032789 and 13 more]; STAT1 [PMID 7543024, 9153303, 10542198, 10645003, 10748192, 10792030 and 92 more].